Relations of Homo sapiens MIR137HG in Comparative Toxicogenomics Database, through Pathway Commons

MIR137HG is affected by bisphenol A [PMID 29275510, 31601247]; bisphenol F [PMID 31601247]; cisplatin [PMID 27392435]; fulvestrant [PMID 31601247]; potassium chromate [PMID 22714537]; propanal [PMID 26079696]; silicon dioxide [PMID 25895662]; valproic acid [PMID 28001369].